# Bunamidine hydrochloride (USAN)
KEGG drug D03175

## Properties
- Formula: C25H38N2O. HCl
- Exact mass: 418.2751
- Mol weight: 419.04

## Efficacy
- Anthelmintic

## Cross-references
- CAS: 1055-55-6
- PubChem: 17397329
- LigandBox: D03175
- NIKKAJI: J349.665A
